An enzyme

The enzyme described above: Transferred to 1.12.7.2
EC 1.12.7.1
Class: Oxidoreductases > Acting on hydrogen as donor > With an iron-sulfur protein as acceptor

Comment
* Transferred entry: ferredoxin hydrogenase. Now EC 1.12.7.2, ferredoxin hydrogenase

History
* EC 1.12.7.1 created 1972, deleted 1978
